Exopolysaccharide biosynthesis in Azospirillum brasilense

Class: Glycan metabolism

Member: UDP-glucose 4-epimerase, gene exoB, UniProt Q59083, EC 5.1.3.2
  UDP-alpha-D-glucose = UDP-alpha-D-galactose [RHEA:22168]
  Cofactors: NAD(+)
